Reaction: Diglyceride (MNXM162267) + (dimannosyl),(phosphoethanolaminyl)-mannosyl-glucosylaminyl-acylphosphatidylinositol (H6) (MNXM163058) = Phosphatidylethanolamine (MNXM162287) + Trimannosyl-glucosaminyl-acylphosphatidylinositol (H4) (MNXM163909)
Not balanced or not checked.
Compounds:
- Diglyceride (MNXM162267; biggM:dag_cho)
- (dimannosyl),(phosphoethanolaminyl)-mannosyl-glucosylaminyl-acylphosphatidylinositol (H6) (MNXM163058; biggM:m2emgacpail_cho)
- Phosphatidylethanolamine (MNXM162287; biggM:pe_cho), C7H12NO8P*2, charge 0, SMILES [*]C(=O)OCC(COP(=O)(O)OCCN)OC([*])=O
- Trimannosyl-glucosaminyl-acylphosphatidylinositol (H4) (MNXM163909; biggM:m3gacpail_cho)

The same reaction in each source database:
- BiGG: Diglyceride + (dimannosyl),(phosphoethanolaminyl)-mannosyl-glucosylaminyl-acylphosphatidylinositol (H6) = Trimannosyl-glucosaminyl-acylphosphatidylinositol (H4) + Phosphatidylethanolamine

Names: H4 phosphoethanolaminyl transferase, endoplasmic reticulum

Source identifiers: BiGG H4ETer_cho
MetaNetX MNXR100504
